Pathway figure: Triangle Relationship Between Long Noncoding RNA, RIG-I-like Receptor Signaling Pathway, and Glycolysis
Paper: The Triangle Relationship Between Long Noncoding RNA, RIG-I-like Receptor Signaling Pathway, and Glycolysis. Zhihua Ren, et al. Front Microbiol. 2021;12:807737. PMC8670088, F4
Text mining of the figure suggests these Homo sapiens genes: CTD, TSPOAP1-AS1, NKILA, NEAT1, ZC3H7A, MAVS, TRAF6, TRAF3, TBK1, IRF3, IRF7, NRAV
Text mining of the figure suggests these Mus musculus genes: Neat1, Zc3h7a, Mavs, Traf6, Traf3, Tbk1, Irf3, Irf7

Caption: Interaction of lncRNA with RIG-I-MAVS pathway. LncRNAs are regulators in NF-κB and IRFs via the RIG-I-MAVS pathway and finally modulate IFN/cytokines. LncRNAs also directly regulate IFNs, cytokines, and even interferon-stimulated genes (ISGs) through Janus Kinases (JAKs)/signal transducer and activator of transcriptions (STATs) pathway.
